Relations of Homo sapiens H2AC7 in Comparative Toxicogenomics Database, through Pathway Commons

H2AC7 is affected by CH-223191 [PMID 28655636]; Lactic Acid [PMID 30851411]; aflatoxin B1 [PMID 21641981, 27153756]; benzo[a]pyrene [PMID 20064835]; bisphenol A [PMID 29275510]; cisplatin [PMID 27392435]; copper(II) sulfate [PMID 19549813]; dioxygen [PMID 26516004]; menadione [PMID 20044591]; paracetamol [PMID 29067470]; poly(propyleneimine) analog [PMID 16308212]; silicon dioxide [PMID 23806026]; sodium arsenite [PMID 24516582, 37682722]; sunitinib [PMID 31533062].